Organism: Homo sapiens

Receptors in cell-cell communication lists:
ACKR3 (Atypical chemokine receptor 3): listed by MetaLinksDB; metabolite binding; score 273
ADORA1 (Adenosine receptor A1): listed by MetaLinksDB; metabolite binding; score 273
ADORA2A (Adenosine receptor A2a): listed by MetaLinksDB; metabolite binding; score 273
ADORA2B (Adenosine receptor A2b): listed by MetaLinksDB; metabolite binding; score 273
ADRA1A (Alpha-1A adrenergic receptor): listed by MetaLinksDB; metabolite binding; score 273
ADRA1B (Alpha-1B adrenergic receptor): listed by MetaLinksDB; metabolite binding; score 273
ADRA1D (Alpha-1D adrenergic receptor): listed by MetaLinksDB; metabolite binding; score 273
ADRA2A (Alpha-2A adrenergic receptor): listed by MetaLinksDB; metabolite binding; score 273
ADRA2C (Alpha-2C adrenergic receptor): listed by MetaLinksDB; metabolite binding; score 273
ADRB1 (Beta-1 adrenergic receptor): listed by MetaLinksDB; metabolite binding; score 273
ADRB2 (Beta-2 adrenergic receptor): listed by MetaLinksDB; metabolite binding; score 273
ADRB3 (Beta-3 adrenergic receptor): listed by MetaLinksDB; metabolite binding; score 273
AGTR1 (Type-1 angiotensin II receptor): listed by MetaLinksDB; metabolite binding; score 273
AGTR2 (Type-2 angiotensin II receptor): listed by MetaLinksDB; metabolite binding; score 273
APLNR (Apelin receptor): listed by MetaLinksDB; metabolite binding; score 273
AVPR1A (Vasopressin V1a receptor): listed by MetaLinksDB; metabolite binding; score 273
AVPR1B (Vasopressin V1b receptor): listed by MetaLinksDB; metabolite binding; score 273
AVPR2 (Vasopressin V2 receptor): listed by MetaLinksDB; metabolite binding; score 273
BDKRB1 (B1 bradykinin receptor): listed by MetaLinksDB; metabolite binding; score 273
BRS3 (Bombesin receptor subtype-3): listed by MetaLinksDB; metabolite binding; score 273
CCKAR (Cholecystokinin receptor type A): listed by MetaLinksDB; metabolite binding; score 273
CCKBR (Gastrin/cholecystokinin type B receptor): listed by MetaLinksDB; metabolite binding; score 273
CCR1 (C-C chemokine receptor type 1): listed by MetaLinksDB; metabolite binding; score 273
CCR3 (C-C chemokine receptor type 3): listed by MetaLinksDB; metabolite binding; score 273
CCR4 (C-C chemokine receptor type 4): listed by MetaLinksDB; metabolite binding; score 273
CCR5 (C-C chemokine receptor type 5): listed by MetaLinksDB; metabolite binding; score 273
CCR9 (C-C chemokine receptor type 9): listed by MetaLinksDB; metabolite binding; score 273
CNR1 (Cannabinoid receptor 1): listed by MetaLinksDB; metabolite binding; score 273
CNR2 (Cannabinoid receptor 2): listed by MetaLinksDB; metabolite binding; score 273
CXCR4 (C-X-C chemokine receptor type 4): listed by MetaLinksDB; metabolite binding; score 273
CXCR6 (C-X-C chemokine receptor type 6): listed by MetaLinksDB; metabolite binding; score 273
DRD2 (Dopamine receptor D2): listed by MetaLinksDB; metabolite binding; score 273
DRD3 (Dopamine receptor D3): listed by MetaLinksDB; metabolite binding; score 273
DRD4 (Dopamine receptor D4): listed by MetaLinksDB; metabolite binding; score 273
DRD5 (Dopamine receptor D5): listed by MetaLinksDB; metabolite binding; score 273
EDNRA (Endothelin-1 receptor): listed by MetaLinksDB; metabolite binding; score 273
EDNRB (Endothelin receptor type B): listed by MetaLinksDB; metabolite binding; score 273
FFAR4 (Free fatty acid receptor 4): listed by MetaLinksDB; metabolite binding; score 273
GALR1 (Galanin receptor type 1): listed by MetaLinksDB; metabolite binding; score 273
GALR2 (Galanin receptor type 2): listed by MetaLinksDB; metabolite binding; score 273
GALR3 (Galanin receptor type 3): listed by MetaLinksDB; metabolite binding; score 273
GHSR (Growth hormone secretagogue receptor type 1): listed by MetaLinksDB; metabolite binding; score 273
GNRHR (Gonadotropin-releasing hormone receptor): listed by MetaLinksDB; metabolite binding; score 273
GPR119 (Glucose-dependent insulinotropic receptor): listed by MetaLinksDB; metabolite binding; score 273
GPR12 (G protein-coupled receptor 12): listed by MetaLinksDB; metabolite binding; score 273
GPR135 (G protein-coupled receptor 135): listed by MetaLinksDB; metabolite binding; score 273
GPR139 (Probable G protein-coupled receptor 139): listed by MetaLinksDB; metabolite binding; score 273
GPR142 (G protein-coupled receptor 142): listed by MetaLinksDB; metabolite binding; score 273
GPR148 (Probable G protein-coupled receptor 148): listed by MetaLinksDB; metabolite binding; score 273
GPR150 (Probable G protein-coupled receptor 150): listed by MetaLinksDB; metabolite binding; score 273
GPR151 (G protein-coupled receptor 151): listed by MetaLinksDB; metabolite binding; score 273
GPR173 (Probable G protein-coupled receptor 173): listed by MetaLinksDB; metabolite binding; score 273
GPR176 (G protein-coupled receptor 176): listed by MetaLinksDB; metabolite binding; score 273
GPR19 (Probable G protein-coupled receptor 19): listed by MetaLinksDB; metabolite binding; score 273
GPR22 (G protein-coupled receptor 22): listed by MetaLinksDB; metabolite binding; score 273
GPR26 (G protein-coupled receptor 26): listed by MetaLinksDB; metabolite binding; score 273
GPR27 (Probable G protein-coupled receptor 27): listed by MetaLinksDB; metabolite binding; score 273
GPR3 (G protein-coupled receptor 3): listed by MetaLinksDB; metabolite binding; score 273
GPR37 (Prosaposin receptor GPR37): listed by MetaLinksDB; metabolite binding; score 273
GPR37L1 (G protein-coupled receptor 37-like 1): listed by MetaLinksDB; metabolite binding; score 273
GPR39 (G protein-coupled receptor 39): listed by MetaLinksDB; metabolite binding; score 273
GPR45 (Probable G protein-coupled receptor 45): listed by MetaLinksDB; metabolite binding; score 273
GPR52 (G protein-coupled receptor 52): listed by MetaLinksDB; metabolite binding; score 273
GPR6 (G protein-coupled receptor 6): listed by MetaLinksDB; metabolite binding; score 273
GPR61 (G protein-coupled receptor 61): listed by MetaLinksDB; metabolite binding; score 273
GPR62 (G protein-coupled receptor 62): listed by MetaLinksDB; metabolite binding; score 273
GPR63 (Probable G protein-coupled receptor 63): listed by MetaLinksDB; metabolite binding; score 273
GPR65 (G protein-coupled receptor 65): listed by MetaLinksDB; metabolite binding; score 273
GPR78 (G protein-coupled receptor 78): listed by MetaLinksDB; metabolite binding; score 273
GPR83 (G protein-coupled receptor 83): listed by MetaLinksDB; metabolite binding; score 273
GPR84 (G protein-coupled receptor 84): listed by MetaLinksDB; metabolite binding; score 273
GPR85 (Probable G protein-coupled receptor 85): listed by MetaLinksDB; metabolite binding; score 273
GPR88 (G protein-coupled receptor 88): listed by MetaLinksDB; metabolite binding; score 273
GRPR (Gastrin-releasing peptide receptor): listed by MetaLinksDB; metabolite binding; score 273
HCRTR1 (Orexin/Hypocretin receptor type 1): listed by MetaLinksDB; metabolite binding; score 273
HCRTR2 (Orexin receptor type 2): listed by MetaLinksDB; metabolite binding; score 273
HRH2 (Histamine H2 receptor): listed by MetaLinksDB; metabolite binding; score 273
HRH3 (Histamine H3 receptor): listed by MetaLinksDB; metabolite binding; score 273
HRH4 (Histamine H4 receptor): listed by MetaLinksDB; metabolite binding; score 273
HTR1A (5-hydroxytryptamine receptor 1A): listed by MetaLinksDB; metabolite binding; score 273
HTR1B (5-hydroxytryptamine receptor 1B): listed by MetaLinksDB; metabolite binding; score 273
HTR1E (5-hydroxytryptamine receptor 1E): listed by MetaLinksDB; metabolite binding; score 273
HTR1F (5-hydroxytryptamine receptor 1F): listed by MetaLinksDB; metabolite binding; score 273
HTR2B (5-hydroxytryptamine receptor 2B): listed by MetaLinksDB; metabolite binding; score 273
HTR2C (5-hydroxytryptamine receptor 2C): listed by MetaLinksDB; metabolite binding; score 273
HTR4 (5-hydroxytryptamine receptor 4): listed by MetaLinksDB; metabolite binding; score 273
HTR5A (5-hydroxytryptamine receptor 5A): listed by MetaLinksDB; metabolite binding; score 273
HTR6 (5-hydroxytryptamine receptor 6): listed by MetaLinksDB; metabolite binding; score 273
HTR7 (5-hydroxytryptamine receptor 7): listed by MetaLinksDB; metabolite binding; score 273
KISS1R (KiSS-1 receptor): listed by MetaLinksDB; metabolite binding; score 273
LPAR1 (Lysophosphatidic acid receptor 1): listed by MetaLinksDB; metabolite binding; score 273
LPAR2 (Lysophosphatidic acid receptor 2): listed by MetaLinksDB; metabolite binding; score 273
LPAR3 (Lysophosphatidic acid receptor 3): listed by MetaLinksDB; metabolite binding; score 273
LTB4R (Leukotriene B4 receptor 1): listed by MetaLinksDB; metabolite binding; score 273
LTB4R2 (Leukotriene B4 receptor 2): listed by MetaLinksDB; metabolite binding; score 273
MC1R (Melanocyte-stimulating hormone receptor): listed by MetaLinksDB; metabolite binding; score 273
MC2R (Adrenocorticotropic hormone receptor): listed by MetaLinksDB; metabolite binding; score 273
MC3R (Melanocortin receptor 3): listed by MetaLinksDB; metabolite binding; score 273
MC4R (Melanocortin receptor 4): listed by MetaLinksDB; metabolite binding; score 273
MC5R (Melanocortin receptor 5): listed by MetaLinksDB; metabolite binding; score 273
MCHR1 (Melanin-concentrating hormone receptor 1): listed by MetaLinksDB; metabolite binding; score 273
MCHR2 (Melanin-concentrating hormone receptor 2): listed by MetaLinksDB; metabolite binding; score 273
MLNR (Motilin receptor): listed by MetaLinksDB; metabolite binding; score 273
NMBR (Neuromedin-B receptor): listed by MetaLinksDB; metabolite binding; score 273
NMUR1 (Neuromedin-U receptor 1): listed by MetaLinksDB; metabolite binding; score 273
NMUR2 (Neuromedin-U receptor 2): listed by MetaLinksDB; metabolite binding; score 273
NPBWR2 (Neuropeptides B/W receptor type 2): listed by MetaLinksDB; metabolite binding; score 273
NPFFR1 (Neuropeptide FF receptor 1): listed by MetaLinksDB; metabolite binding; score 273
NPFFR2 (Neuropeptide FF receptor 2): listed by MetaLinksDB; metabolite binding; score 273
NPSR1 (Neuropeptide S receptor): listed by MetaLinksDB; metabolite binding; score 273
NPY1R (Neuropeptide Y receptor type 1): listed by MetaLinksDB; metabolite binding; score 273
NPY2R (Neuropeptide Y receptor type 2): listed by MetaLinksDB; metabolite binding; score 273
NPY4R (Neuropeptide Y receptor type 4): listed by MetaLinksDB; metabolite binding; score 273
NPY5R (Neuropeptide Y receptor type 5): listed by MetaLinksDB; metabolite binding; score 273
NTSR1 (Neurotensin receptor type 1): listed by MetaLinksDB; metabolite binding; score 273
NTSR2 (Neurotensin receptor type 2): listed by MetaLinksDB; metabolite binding; score 273
OPN1LW (Long-wave-sensitive opsin 1): listed by MetaLinksDB; metabolite binding; score 273
OPN1SW (Short-wave-sensitive opsin 1): listed by MetaLinksDB; metabolite binding; score 273
OPN3 (Opsin-3): listed by MetaLinksDB; metabolite binding; score 273
OPN4 (Melanopsin): listed by MetaLinksDB; metabolite binding; score 273
OPN5 (Opsin-5): listed by MetaLinksDB; metabolite binding; score 273
OPRD1 (Delta-type opioid receptor): listed by MetaLinksDB; metabolite binding; score 589
OPRK1 (Kappa-type opioid receptor): listed by MetaLinksDB; metabolite binding; score 414
OPRL1 (Nociceptin receptor): listed by MetaLinksDB; metabolite binding; score 273
OPRM1 (Mu-type opioid receptor): listed by MetaLinksDB; metabolite binding; score 987; metabolite activation
OXTR (Oxytocin receptor): listed by MetaLinksDB; metabolite binding; score 273
PRLHR (Prolactin-releasing peptide receptor): listed by MetaLinksDB; metabolite binding; score 273
PROKR1 (Prokineticin receptor 1): listed by MetaLinksDB; metabolite binding; score 273
PROKR2 (Prokineticin receptor 2): listed by MetaLinksDB; metabolite binding; score 273
PTGDR (Prostaglandin D2 receptor): listed by MetaLinksDB; metabolite binding; score 273
PTGER1 (Prostaglandin E2 receptor EP1 subtype): listed by MetaLinksDB; metabolite binding; score 273
PTGER2 (Prostaglandin E2 receptor EP2 subtype): listed by MetaLinksDB; metabolite binding; score 273
PTGER3 (Prostaglandin E2 receptor EP3 subtype): listed by MetaLinksDB; metabolite binding; score 273
PTGER4 (Prostaglandin E2 receptor EP4 subtype): listed by MetaLinksDB; metabolite binding; score 273
PTGFR (Prostaglandin F2-alpha receptor): listed by MetaLinksDB; metabolite binding; score 273
PTGIR (Prostacyclin receptor): listed by MetaLinksDB; metabolite binding; score 273
QRFPR (Pyroglutamylated RF-amide peptide receptor): listed by MetaLinksDB; metabolite binding; score 273
RHO (Rhodopsin): listed by MetaLinksDB; metabolite binding; score 273
RXFP3 (Relaxin-3 receptor 1): listed by MetaLinksDB; metabolite binding; score 273
RXFP4 (Relaxin-3 receptor 2): listed by MetaLinksDB; metabolite binding; score 273
SSTR1 (Somatostatin receptor type 1): listed by MetaLinksDB; metabolite binding; score 273
SSTR2 (Somatostatin receptor type 2): listed by MetaLinksDB; metabolite binding; score 273
SSTR4 (Somatostatin receptor type 4): listed by MetaLinksDB; metabolite binding; score 273
SSTR5 (Somatostatin receptor type 5): listed by MetaLinksDB; metabolite binding; score 273
TAAR1 (Trace amine-associated receptor 1): listed by MetaLinksDB; metabolite binding; score 273
TAAR2 (Trace amine-associated receptor 2): listed by MetaLinksDB; metabolite binding; score 273
TAAR5 (Trace amine-associated receptor 5): listed by MetaLinksDB; metabolite binding; score 273
TAAR6 (Trace amine-associated receptor 6): listed by MetaLinksDB; metabolite binding; score 273
TAAR8 (Trace amine-associated receptor 8): listed by MetaLinksDB; metabolite binding; score 273
TBXA2R (Thromboxane A2 receptor): listed by MetaLinksDB; metabolite binding; score 273
TRHR (Thyrotropin-releasing hormone receptor): listed by MetaLinksDB; metabolite binding; score 273
UTS2R (Urotensin-2 receptor): listed by MetaLinksDB; metabolite binding; score 273

Ligand: Alfentanil